Organism: Xanthomonas citri pv. citri (strain 306)

Sub-pathway: glycine from L-serine
Step 1 of 1: Serine hydroxymethyltransferase, gene glyA (XAC0743), UniProt Q8PPE3, EC 2.1.2.1
  (6R)-5,10-methylene-5,6,7,8-tetrahydrofolate + glycine + H2O = (6S)-5,6,7,8-tetrahydrofolate + L-serine [RHEA:15481]
  Cofactors: pyridoxal 5'-phosphate
  Location: Cytoplasm
  Evidence for the pathway: by sequence model

Pathway: glycine biosynthesis (amino-acid biosynthesis) in Xanthomonas citri pv. citri (strain 306).
